Possible Homo sapiens genes, matched automatically to the figure's text: MAPK14, MAPK11, MAPK13, MAPK12, SGCG, HAS1, MMP9

Caption: Putative regulatory pathway of Rb-ME mediated antiphotoaging events. UVB-triggered increases in COX-2 and MMP-9 expression, degradation of collagen, and cellular senescence were suppressed by Rb-ME treatment through suppression of the p38/AP-1 pathway. Moisturizing factor expression under normal culture conditions was also elevated by treatment of Rb-ME.
Paper: Photoaging Protective Effects of Ranunculus bulumei Methanol Extract. Yo Han Hong, et al. Evid Based Complement Alternat Med. 2020;2020:1761785. PMC7157803, F6
Pathway figure: Putative regulatory pathway of Rb-ME mediated antiphotoaging events
